Negative regulation of gene expression ( Insulin receptor signaling (Mammal) )

Organism: Homo sapiens
Source: INOH (Pathway Commons 12) MI0034423

Evidence (PubMed): 16998828, 17097148, 17988211, 17646672

Steps, following the curated links (steps without a link are placed after those that make their inputs):

Step 1: Translocation
Reaction: Akt_p {phosphorylated at 473, phosphorylated at 308} [plasma membrane (extrinsic to internal side of plasma membrane)] => Akt_p {phosphorylated at 473, phosphorylated at 308} [nucleus]
Where:
  Akt_p: any of AKT1, AKT3, AKT2
Evidence (PubMed): 17097148, 17646672
Follows, from another pathway: AKT(PKB)-mTOR signaling ( Insulin receptor signaling (Mammal) ); AKT(PKB) activation signaling ( Insulin receptor signaling (Mammal) )
Followed by: step 2

Step 2: Phosphorylation reaction
Reaction: FOXO => FOXO_p {phosphorylated}
Takes place in: nucleus
Catalysed by: Akt_p {phosphorylated at 473, phosphorylated at 308}
Where:
  FOXO: any of FOXO6, FOXO1, FOXO4, FOXO3
  FOXO_p: any of FOXO6, FOXO1, FOXO4, FOXO3
Evidence (PubMed): 17097148, 17988211
Followed by: step 3

Step 3: Translocation
Reaction: FOXO_p {phosphorylated} [nucleus] => FOXO_p {phosphorylated} [cytosol]
Evidence (PubMed): 17097148, 17988211, 17646672

Step 4: Phosphorylation reaction
Reaction: FOXO => FOXO_p {phosphorylated}
Takes place in: cytosol
Catalysed by: Akt_p {phosphorylated at 473, phosphorylated at 308} [plasma membrane (extrinsic to internal side of plasma membrane)]
Evidence (PubMed): 17097148, 17988211, 15005655
Follows, from another pathway: AKT(PKB)-mTOR signaling ( Insulin receptor signaling (Mammal) ); AKT(PKB) activation signaling ( Insulin receptor signaling (Mammal) )

Participating genes (7): AKT1, AKT2, AKT3, FOXO1, FOXO3, FOXO4, FOXO6